Organism: Cupriavidus pinatubonensis (strain JMP 134 / LMG 1197) (Cupriavidus necator (strain JMP 134))

Member: Acyl carrier protein, gene acpP (Reut_A2262), UniProt Q46Z08
  Location: Cytoplasm
  Function: Carrier of the growing fatty acid chain in fatty acid biosynthesis.
  Evidence for the pathway: by sequence model
Member: Beta-ketoacyl-[acyl-carrier-protein] synthase III, gene fabH (Reut_A2265), UniProt Q46Z05, EC 2.3.1.180
  malonyl-[ACP] + acetyl-CoA + H(+) = 3-oxobutanoyl-[ACP] + CO2 + CoA [RHEA:12080]
  Location: Cytoplasm
  Evidence for the pathway: by sequence model

Pathway: fatty acid biosynthesis (lipid metabolism) in Cupriavidus pinatubonensis (strain JMP 134 / LMG 1197) (Cupriavidus necator (strain JMP 134)).
